Kinetic measurements of one enzymatic reaction
Enterococcus faecalis: Acyltransferases (EC 2.3.1).
  - forward direction; rate law Substrate inhibition; recombinant; pH 7; concentration(unknown compound) 0.0008 mg/ml, kcat 3 ± 1.3 s^-1, kcat/Km(Neamin) 3.6e+05 M^-1 s^-1, Ki(Neamin) 1.5e-05 ± 9.4e-06 M, concentration(Acetyl-CoA) 0.0001 M, Km(Neamin) 8.4e-06 ± 5.4e-06 M

Reaction: Acetyl-CoA + Neamin <-> Coenzyme A + N6'-Acetylneamin (SABIO-RK)
MetaNetX Reaction: MNXR130330